Possible Homo sapiens genes, matched automatically to the figure's text: PTEN, PDK1, RHEB

Caption: Inhibition of PI3K results in the release of a negative feedback loop and activation of HER2 and, in turn, activation of ERK, a potentially detrimental effect. Strategies to prevent the compensatory pathway include intervention at different levels, i.e., at the receptor level or by blocking ERK.
Paper: Targeted therapies for breast cancer. Michaela J. Higgins, et al. J Clin Invest. 2011 Oct 3;121(10):3797-3803. PMC3195649, F2
Pathway figure: Targeted therapies for breast cancer
